Organism: Haloferax volcanii (strain ATCC 29605 / DSM 3757 / JCM 8879 / NBRC 14742 / NCIMB 2012 / VKM B-1768 / DS2) (Halobacterium volcanii)

Member: GTP cyclohydrolase MptA, gene mptA (HVO_2348), UniProt D4GWJ7, EC 3.5.4.39
  GTP + H2O = 7,8-dihydroneopterin 2',3'-cyclic phosphate + formate + diphosphate + H(+) [RHEA:25860]
  Cofactors: Fe(2+)
  Evidence for the pathway: by sequence model

Pathway: 5,6,7,8-tetrahydromethanopterin biosynthesis (cofactor biosynthesis) in Haloferax volcanii (strain ATCC 29605 / DSM 3757 / JCM 8879 / NBRC 14742 / NCIMB 2012 / VKM B-1768 / DS2) (Halobacterium volcanii).
